Pathway figure: A model for the effects of neuropeptides NPF1a and NPF2 on locomotor activity related to phase transition of the migratory locust through NO signaling
Paper: The neuropeptide F/nitric oxide pathway is essential for shaping locomotor plasticity underlying locust phase transition. Li Hou, et al. eLife. 2017;6:e22526. PMC5400507, Figure 11
Candidate Homo sapiens genes, from OCR of the figure and alias matching: NOS3, NOS2, CXCR4, NOS1

Caption: During the G/S phase transition, changes in the expression of two NPFs and their receptors act in concert to regulate the NO level, thus shaping phase-related locomotor plasticity. During crowding, the levels of two NPF systems decrease and promote NO level, resulting in higher locomotor activity. During isolation, the levels of two NPF systems increase and reduce NO level, thus leading to lower locomotor activity. Arrows indicate increased or decreased levels or activity.DOI: http://dx.doi.org/10.7554/eLife.22526.033
